Clonidine
Mus musculus, Comparative Toxicogenomics Database, MeSH D003000

Clonidine results in increased activity of protein:
- Taar1 (PMID 19725810)

Interactions in context:
- Clonidine binds to and results in increased activity of ADRA2A protein (PMID 12560108, 12598592)
- Clonidine inhibits the reaction [CFTR protein affects the transport of Chlorides] (PMID 12598592)
- Clonidine inhibits the reaction [3-(2-hydroxy-4-(1,1-dimethylheptyl)phenyl)-4-(3-hydroxypropyl)cyclohexanol results in increased expression of FOS protein] (PMID 12560108)
- GNAI1 affects the susceptibility to Clonidine (PMID 15207363)
- GNAI3 affects the susceptibility to Clonidine (PMID 15207363)
- Clonidine inhibits the reaction [SLC22A3 protein results in increased uptake of Tetraethylammonium] (PMID 10966924)
- [Clonidine results in increased activity of TAAR1 protein] which results in increased abundance of Cyclic AMP (PMID 19725810)

Effects on cell and tissue processes:
- Clonidine inhibits the reaction [Lidocaine results in decreased axo-dendritic transport], in Ganglia, Spinal, Neurons, Cells, Cultured (PMID 18791189)
- Clonidine results in increased axo-dendritic transport, in Ganglia, Spinal, Neurons, Cells, Cultured (PMID 18791189)
- Yohimbine promotes the reaction [Clonidine inhibits the reaction [Lidocaine results in decreased axo-dendritic transport]], in Ganglia, Spinal, Neurons, Cells, Cultured (PMID 18791189)
- Clonidine results in decreased defecation rhythm, in Gastrointestinal Tract (PMID 22783044)
- mangiferin inhibits the reaction [Clonidine results in decreased defecation rhythm], in Gastrointestinal Tract (PMID 22783044)
